EC 1.14.13.236: toluene 4-monooxygenase (BRENDA) (part 1 of 2)
Reaction: Toluene + NADH + H+ + O2 = 4-Methylphenol + NAD+ + H2O
Class: Oxidoreductases > Acting on paired donors, with incorporation or reduction of molecular oxygen > With NADH or NADPH as one donor, and incorporation of one atom of oxygen into the other donor
Synonyms: T4moD, T4moF, T4MOH, TMO, TmoA, TmoC, TmoF, toluene-4-monooxygenase system protein A, TOM, TomA3
BRENDA pathways: aerobic toluene degradation
KEGG pathways: Microbial metabolism in diverse environments
MetaCyc pathways: benzene degradation II (aerobic); toluene degradation II (aerobic) (via 4-methylcatechol); toluene degradation to 2-hydroxypentadienoate I (via o-cresol); toluene degradation to 4-methylphenol

Protein in Pseudomonas mendocina: tmoA (Q00456), tmoB (Q00457), tmoE (Q00460) (Q00456, Q00457 an Q00460 are components TmoA, TmoB and TmoE of diiron hydroxylase T4MOH, respectively) [Schwartz 2008, Studts 2000]; tmoA (Q00456) (isoform TmoA) [Feingersch 2008]; tmoA (Q6Q8Q7), tmoB (Q6Q8Q6), tmoC (Q6Q8Q5), tmoD (Q6Q8Q4), tmoE (Q6Q8Q3), tmoF (Q6Q8Q2) (Q6Q8Q7 i.e. subunit TmoA, Q6Q8Q6 i.e. subunit TmoB, Q6Q8Q5 i.e. subunit TmoC, Q6Q8Q4 i.e. subunit TmoD, Q6Q8Q3 i.e. subunit TmoE, Q6Q8Q2 i.e. subunit TmoF) [Brouk 2010a, Tao 2004, Brouk 2010b]; tmoA (Q00456) [Tao 2005, Acheson 2014]; tmoA (Q00456), tmoB (Q00457), tmoE (Q00460), tmoC (Q00458), tmoD (Q00459) (Q00456, Q00457 an Q00460 are components TmoA, TmoB and TmoE of diiron hydroxylase T4MOH, respectively, Q00458 i.e. Rieske-type ferredoxin T4MOC, Q00459 i.e. effector protein T4MOD) [Pikus 1996, Moe 2006, Nolan 2007, Whited 1991]; tmoA (Q00456) (tmoA polypeptide of the hydroxylase component) [Pikus 1997]; tmoC (Q00458) (ferredoxin subunit TmoC) [Xia 1999]; tmoA (Q00456) (subunit TmoA) [Pikus 2000, Elsen 2009]; tmoD (Q00459) (effector protein T4moD) [Hemmi 2001]; tmoA (Q00456), tmoB (Q00457), tmoE (Q00460) (Q00456, Q00457 and Q00460 are components TmoA, TmoB and TmoE of diiron hydroxylase T4MOH, respectively) [Moe 2004]; tmoD (Q00459) (subnit T4moD) [Lountos 2005]; tmoA (Q00456), tmoB (Q00457), tmoE (Q00460), tmoD (Q00459) (Q00456, Q00457 an Q00460 are components TmoA, TmoB and TmoE of diiron hydroxylase T4MOH, respectively, Q00459 i.e. effector protein T4MOD) [Bailey 2012]; tmoF (Q03304) [Acheson 2015]; tmoA (Q00456), tmoB (Q00457), tmoE (Q00460) (Q00456, Q00457 an Q00460 are components TmoA, TmoB and TmoE of diiron hydroxylase T4MOH) [Brouk 2009]; tmoA (Q00456), tmoB (Q00457), tmoC (Q00458), tmoD (Q00459) (Q00456 i.e. subunit TmoA, Q00457 i.e. subunit TmoB, Q00458 i.e. subunit TmoC, Q00459 i.e. subunit TmoD, Q00458 i.e. subunit TmoE) [Yen 1991]; tmoF (Q03304) (electron transfer component TmoF) [Yen 1992]
Substrates and products in Pseudomonas mendocina: methyl 4-tolyl sulfide + NADH + H+ + O2 -> methyl 4-tolyl sulfoxide + NAD+ + H2O (pro-R)-sulfoxide, 41% enantiomeric excess [Feingersch 2008]; methyl phenyl sulfide + NADH + H+ + O2 -> methyl phenyl sulfoxide + NAD+ + H2O (pro-S)-sulfoxide, 86% enantiomeric excess [Feingersch 2008]; toluene + NADH + H+ + O2 -> 4-methylphenol + NAD+ + H2O [Feingersch 2008, Pikus 1996, Studts 2000]; benzene + NADH + H+ + O2 -> phenol + NAD+ + H2O [Tao 2005]; naphthalene + NADH + H+ + O2 -> 2-naphthol + NAD+ + H2O [Tao 2005]; 2-xylene + NADH + H+ + O2 -> 3,4-dimethylphenol + NAD+ + H2O (product: 95% 3,4-dimethylphenol plus 5% 2-methyl benzyl alcohol) [Pikus 1997]; 3-xylene + NADH + H+ + O2 -> 2,4-dimethylphenol + NAD+ + H2O (product: 97% 2,4-dimethylphenol plus 2.5% 3-methyl benzyl alcohol plus 0.5% 3,5-dimethylphenol) [Pikus 1997]; 4-xylene + NADH + H+ + O2 -> 2,5-dimethylphenol + 4-methyl benzyl alcohol + NAD+ + H2O (product: 82% 2,5-dimethylphenol plus 18% 4-methyl benzyl alcohol) [Pikus 1997]; benzene + NADH + H+ + O2 -> phenol + NAD+ + H2O (product: sole product) [Pikus 1997]; chlorobenzene + NADH + H+ + O2 -> 4-chlorophenol + NAD+ + H2O (product: more than 95% 4-chlorophenol) [Pikus 1997]; methoxybenzene + NADH + H+ + O2 -> 4-methoxyphenol + NAD+ + H2O (product: more than 99% 4-methoxyphenol) [Pikus 1997]; highly specific for para hydroxylation of toluene, o-xylene, m-xylene [Pikus 1997]; nitrobenzene + NADH + H+ + O2 -> 4-nitrophenol + NAD+ + H2O (product: 88% 4-nitrophenol plus 9% 3-nitrophenol plus 3% 2-nitrophenol) [Pikus 1997]; toluene + NADH + H+ + O2 -> 4-methylphenol + NAD+ + H2O (product: 96% 4-methylphenol plus 2.8% 3-methylphenol plus 0.4% 2-methylphenol) [Pikus 1997]; toluene + NADH + H+ + O2 -> 4-methylphenol + NAD+ + H2O (product: 96% 4-methylphenol plus 2.8% 3-methylphenol plus 0.4% 2-methylphenol plus 0.8% benzyl alcohol) [Pikus 2000]; 1,1-diethylcyclopropane + NADH + H+ + O2 -> ? + NAD+ + H2O [Moe 2004]; 1,1-dimethylcyclopropane + NADH + H+ + O2 -> ? + NAD+ + H2O [Moe 2004]; products are consistent with both radical rearrangement and cation ring expansion. Products show high-fidelity incorporation of an O-atom from O2 in the un-rearranged and radical-rearranged products, while the O-atom found in the cation ring-expansion products is predominantly obtained by reaction with H2O [Moe 2004]; norcarane + NADH + H+ + O2 -> endo-2-norcaranol + exo-2-norcaranol + endo-3-norcaranol + NAD+ + H2O (product: 72% coupling, 47.5% endo-2-norcaranol, 39.2% exo-2- and endo-3-norcaranol, 8.8% exo-3-norcaranol) [Moe 2004]
Substrates and products in Pseudomonas mendocina: toluene + NADH + H+ + O2 -> 4-methylphenol + NAD+ + H2O (product: 94% coupling) [Moe 2004]; toluene + NADH + H+ + O2 -> 4-methylphenol + NAD+ + H2O (product: 96.2% 4-methylphenol, 1.5% 3-methylphenol, 0.9% 2-methylphenol, 1.4% benzyl alcohol) [Lountos 2005]; anisole + NADH + H+ + O2 -> 4-methoxyphenol + NAD+ + H2O (product: 87% efficiency) [Elsen 2009]; benzene + NADH + H+ + O2 -> phenol + NAD+ + H2O (product: 98% efficiency) [Elsen 2009]; chlorobenzene + NADH + H+ + O2 -> 4-chlorophenol + NAD+ + H2O (product: 39% efficiency) [Elsen 2009]; nitrobenzene + NADH + H+ + O2 -> 4-nitrophenol + NAD+ + H2O (product: 12% efficiency) [Elsen 2009]; toluene + NADH + H+ + O2 -> 4-methylphenol + NAD+ + H2O (product: 194% efficiency) [Elsen 2009]; 2 fluorobenzene + NADH + H+ + O2 -> 4-fluorophenol + 4-fluorocatechol + NAD+ + H2O (product: whole-cell reaction, the predominant product is either 4-fluorophenol or 4-fluorocatechol depending on the ratio of biocatalyst to substrate concentration) [Nolan 2007]; 2-phenylethanol + 2 NADH + 2 H+ + O2 -> 3,4-dihydroxyphenylethanol + 2 NAD+ + 2 H2O (product: reaction of mutants I100A, I100S, I100G) [Brouk 2009]; 2-phenylethanol + NADH + H+ + O2 -> m-tyrosol + p-tyrosol + NAD+ + H2O (product: 63% m-tyosol + 37% p-tyrosol) [Brouk 2009]; m-tyrosol + 2 NADH + 2 H+ + O2 -> 3,4-dihydroxyphenylethanol + 2 NAD+ + 2 H2O (product: mutants I100A, I100S, I100D, I100V and I100G hydroxylate m-tyrosol to form 3,4-dihydroxyphenylethanol with conversion of 55%, 50%, 2%, 3% and 18%, respectively) [Brouk 2009]; no substrates for wild-type: o-tyrosol, m-tyrosol, p-tyrosol [Brouk 2009]; o-tyrosol + 2 NADH + 2 H+ + O2 -> 2,3-dihydroxyphenylethanol + 2 NAD+ + 2 H2O (product: mutants I100A, I100S and I100G hydroxylate p-tyrosol to form 3,4-dihydroxyphenylethanol with 24%, 11% and 13% conversion, respectively, respectively) [Brouk 2009]; o-tyrosol + NADH + H+ + O2 -> 2,3-dihydroxyphenylethanol + NAD+ + H2O (reaction of mutant S395C, 18% conversion in 44 h) [Brouk 2009]; p-tyrosol + 2 NADH + 2 H+ + O2 -> 3,4-dihydroxyphenylethanol + 2 NAD+ + 2 H2O (product: mutants I100A, I100S and I100G hydroxylate p-tyrosol to form 3,4-dihydroxyphenylethanol with 65%, 48% and 98% conversion, respectively, respectively) [Brouk 2009]; experiments with p-deuterotoluene lead to the isolation of p-cresol which retains 68% of the deuterium initially present in the parent molecule. When incubated with toluene in the presence of 1802, the oxygen in p-cresol is derived from molecular oxygen [Whited 1991]
Substrates and products in Pseudomonas mendocina: toluene + NADH + H+ + O2 -> p-cresol + NAD+ + H2O [Whited 1991]; m-cresol + NADH + H+ + O2 -> 4-methylcatechol + NAD+ + H2O (product: 100% 4-methylcatechol) [Tao 2004]; o-cresol + NADH + H+ + O2 -> 3-methylcatechol + NAD+ + H2O (product: 91% 3-methylcatechol + 9% methylhydroquinone) [Tao 2004]; o-methoxyphenol + NADH + H+ + O2 -> 4-methoxyresorcinol + 3-methoxycatechol + NAD+ + H2O (product: 87% 4-methoxyresorcinol, 11% 3-methoxycatechol, and 2% methoxyhydroquinone) [Tao 2004]; p-cresol + NADH + H+ + O2 -> 4-methylcatechol + NAD+ + H2O (product: 100% 4-methylcatechol) [Tao 2004]; toluene + NADH + H+ + O2 -> 4-methylphenol + NAD+ + H2O (product: 96% 4-methylphenol + 3% 3-methylphenol) [Tao 2004]; methyl p-tolyl sulfide + NADH + H+ + O2 -> methyl p-tolyl sulfoxide + NAD+ + H2O [Brouk 2010b]; phenylethanol + NADH + H+ + O2 -> m-tyrosol + p-tyrosol + NAD+ + H2O (product: 63% m-tyrosol + 37% p-tyrosol) [Brouk 2010b]; styrene + NADH + H+ + O2 -> styrene epoxide + NAD+ + H2O [Brouk 2010b]
Cofactors in Pseudomonas mendocina: iron-sulfur centre (study of the Fe(II)Fe(II) active site in the hydroxylase component of toluene-4 monoxygenase and the complex of T4moH bound by its effector protein, T4moD. Binding of the effector protein changes the geometry of one iron center and orientation of its redox active orbital to accommodate the binding of O2 in a bridged structure for efficient 2-electron transfer that can form a peroxo intermediate) [Schwartz 2008]; iron-sulfur centre (component T4MOC contains a Rieske-type iron-sulfur center) [Pikus 1996]; iron-sulfur centre (component contains a Rieske ferredoxin centre. H-bonding to the Rieske [2Fe-2S] center involves four (H47, Q48, A66, and H67 of T4MOC) of the five backbone amide H-bonds expected, the fifth backbone amide (I50 of T4MOC) fails to exhibit a hyperfine shift) [Xia 1999]; iron-sulfur centre (complexes with phenolic products yield an asymmetric my-phenoxo-bridged diiron center and a shift of diiron ligand E231 into a hydrogen bonding position with conserved residue T201) [Bailey 2012]; FAD [Acheson 2015]; Ferredoxin [Acheson 2015]; Ferredoxin (ferredoxin binding leads to rearrangement of a loop about 30 A distal with a tightly matched, hydrogen bonded contact surface that places the [2Fe-2S] and diiron centres in their closest possible approach for electron transfer) [Acheson 2014]
Metals and ions in Pseudomonas mendocina: Iron (component T4MOC contains a Rieske-type iron-sulfur center) [Pikus 1996]; Iron (2.2 mol of Fe per mol of purified alphabetagamma protomer) [Pikus 2000]
Inhibitors (-) in Pseudomonas mendocina: TmoD (effector protein) [Lountos 2005]
Ki in Pseudomonas mendocina: 0.098 mM for TmoD (wild-type, pH 7.5, 25°C) [Lountos 2005]; 0.106 mM for TmoD (mutant DELTAN4, pH 7.5, 25°C) [Lountos 2005]; 0.11 mM for TmoD (mutant DELTAN7, pH 7.5, 25°C) [Lountos 2005]; 0.116 mM for TmoD (mutant DELTAN10, pH 7.5, 25°C) [Lountos 2005]
KM in Pseudomonas mendocina: 0.005 mM for Toluene (wild-type, pH 7.5, 25°C) [Pikus 2000]; 0.006 mM for Toluene (mutant T201A, pH 7.5, 25°C) [Pikus 2000]; 0.006 mM for Toluene (mutant T201S, pH 7.5, 25°C) [Pikus 2000]; 0.009 mM for Toluene (mutant T201G, pH 7.5, 25°C) [Pikus 2000]; 0.0023 mM for Toluene (mutant DELTAN4, pH 7.5, 25°C) [Lountos 2005]; 0.0032 mM for Toluene (mutant DELTAN10, pH 7.5, 25°C) [Lountos 2005]; 0.0053 mM for Toluene (mutant DELTAN7, pH 7.5, 25°C) [Lountos 2005]; 0.007 mM for Toluene (wild-type, pH 7.5, 25°C) [Lountos 2005]
kcat in Pseudomonas mendocina: 0.6 s-1 for Toluene (mutant T201G, pH 7.5, 25°C) [Pikus 2000]; 1 s-1 for Toluene (mutant T201A, pH 7.5, 25°C) [Pikus 2000]; 1.2 s-1 for Toluene (mutant T201S, pH 7.5, 25°C) [Pikus 2000]; 1.3 s-1 for Toluene (wild-type, pH 7.5, 25°C) [Pikus 2000]; 0.35 s-1 for norcarane (mutant T201S, pH 7.5, 25°C) [Moe 2004]; 0.4 s-1 for norcarane (mutant T201A, pH 7.5, 25°C) [Moe 2004]; 0.46 s-1 for norcarane (mutant T201L, pH 7.5, 25°C) [Moe 2004]; 0.49 s-1 for norcarane (wild-type, pH 7.5, 25°C) [Moe 2004]; 1.9 s-1 for Toluene (mutant T201L, pH 7.5, 25°C) [Moe 2004]; 1.9 s-1 for Toluene (mutant T201S, pH 7.5, 25°C) [Moe 2004]; 2.3 s-1 for Toluene (wild-type, pH 7.5, 25°C) [Moe 2004]; 2.3 s-1 for Toluene (mutant T201A, pH 7.5, 25°C) [Moe 2004]; 2.8 s-1 for Toluene (mutant DELTAN7, pH 7.5, 25°C) [Lountos 2005]; 3.1 s-1 for Toluene (mutant DELTAN10, pH 7.5, 25°C) [Lountos 2005]; 3.3 s-1 for Toluene (wild-type, pH 7.5, 25°C) [Lountos 2005]; 3.4 s-1 for Toluene (mutant DELTAN4, pH 7.5, 25°C) [Lountos 2005]; 0.013 s-1 for nitrobenzene (wild-type, pH 7.5, 4°C) [Elsen 2009]; 0.034 s-1 for nitrobenzene (mutant T201A, pH 7.5, 4°C) [Elsen 2009]; 0.075 s-1 for chlorobenzene (wild-type, pH 7.5, 4°C) [Elsen 2009]; 0.087 s-1 for chlorobenzene (mutant T201A, pH 7.5, 4°C) [Elsen 2009]; 0.1 s-1 for Benzene (wild-type, pH 7.5, 4°C) [Elsen 2009]; 0.16 s-1 for anisole (wild-type, pH 7.5, 4°C) [Elsen 2009]; 0.21 s-1 for Toluene (wild-type, pH 7.5, 4°C) [Elsen 2009]; 0.23 s-1 for Toluene (mutant T201A, pH 7.5, 4°C) [Elsen 2009]; 0.23 s-1 for anisole (mutant T201A, pH 7.5, 4°C) [Elsen 2009]; 0.31 s-1 for Benzene (mutant T201A, pH 7.5, 4°C) [Elsen 2009]
kcat/KM in Pseudomonas mendocina: 70 mM-1 s-1 for Toluene (mutant T201G, pH 7.5, 25°C) [Pikus 2000]; 170 mM-1 s-1 for Toluene (mutant T201A, pH 7.5, 25°C) [Pikus 2000]; 200 mM-1 s-1 for Toluene (mutant T201S, pH 7.5, 25°C) [Pikus 2000]; 300 mM-1 s-1 for Toluene (wild-type, pH 7.5, 25°C) [Pikus 2000]; 470 mM-1 s-1 for Toluene (wild-type, pH 7.5, 25°C) [Lountos 2005]; 530 mM-1 s-1 for Toluene (mutant DELTAN7, pH 7.5, 25°C) [Lountos 2005]; 970 mM-1 s-1 for Toluene (mutant DELTAN10, pH 7.5, 25°C) [Lountos 2005]; 1470 mM-1 s-1 for Toluene (mutant DELTAN4, pH 7.5, 25°C) [Lountos 2005]
Specific activity in Pseudomonas mendocina: 23890 µmol/min/mg (pH 7.5, 25°C) [Pikus 1996]; 1250 µmol/min/mg (pH 7.5, 25°C) [Studts 2000]
Function in Pseudomonas mendocina: physiological function (proteins required for the in Vitro reconstitution of T4MO catalytic activity are a diiron hydroxylase (T4MOH), a Rieske-type ferredoxin (T4MOC), an effector protein (T4MOD), and an NADH oxidoreductase (T4MOF). The T4MOH component is composed of the tmoA, tmoB, and tmoE gene products with quaternary structure (alpha,beta,epsilon)2. T4MOH is the hydroxylase, the NADH-dependent multiple-turnover hydroxylation activity is increased by more than 100fold in the presence of T4MOC, which mediates highly specific electron transfer between T4MOF and T4MOH. T4MOD is a 11.6 kDa monomeric protein devoid of cofactors or redox-active metal ions and is also detected as a substoichiometric consitutent of the purified T4MOH. The rate of the hydroxylation reaction can be mildly stimulated by the further addition of separately purified T4MOD to the T4MOH) [Pikus 1996]; physiological function (during reactions in the absence of substrate, wild-type toluene 4-monooxygenase hydroxylase T4moH slowly consumes O2 but only a negligible amount of H2O2 is released) [Elsen 2009]; physiological function (electron transfer subunit TmoF stimulates T4MO activity two- to threefold when coexpressed in Escherichia coli or Pseudomonas putida. The reductase component of the naphthalene dioxygenase system, encoded by the nahA gene of plasmid NAH7 from Pseudomonas putida G7, can largely replace the TmoF protein in stimulating T4MO activity, and TmoF can partially replace the NahA protein in forming active naphthalene dioxygenase) [Yen 1992]
Expression in Pseudomonas mendocina: multicomponent toluene-4-monooxygenase is encoded by a five-gene cluster, tmoABCDE. Each of the five genes is essential for T4MO activity [Yen 1991]
Variants in Pseudomonas mendocina: I100A mutant shows similar rates as wild-type [Feingersch 2008]; I100D mutation improves both reaction rate and enantioselectivity [Feingersch 2008]; I100G mutation increases the wild-type oxidation rate of methyl phenyl sulfide by 1.7fold, and the enantiomeric excess rises from 86% to 98% pro-S. I100G oxidizes methyl para-tolyl sulfide 11 times faster than the wild type does and changes the selectivity from 41% pro-R to 77% pro-S [Feingersch 2008]; I100S mutation improves both reaction rate and enantioselectivity [Feingersch 2008]; I100V mutation improves both reaction rate and enantioselectivity [Feingersch 2008]; F205I (decrease in regiospecificity for p-cresol formation, about 5-fold increase in the percentage of m-cresol formation. Mutant gives nearly equivalent amounts of benzylic and phenolic products from p-xylene oxidation) [Pikus 1997]; Q141C (decrease in regiospecificity for p-cresol formation, mutant functions predominantly as an aromatic ring hydroxylase during the oxidation of p-xylene) [Pikus 1997]; T201A (mutant retains catalytic activity and exhibits 80-90% coupling efficiency compared to 94% for wild-type, with p-cresol representing 90-95% of the total product distribution) [Pikus 2000]; T201F (mutation causes a substantial shift in the product distribution, and gives o- and p-cresol in a 1:1 ratio) [Pikus 2000]; T201G (mutant retains catalytic activity and exhibits 80-90% coupling efficiency compared to 94% for wild-type, with p-cresol representing 90-95% of the total product distribution) [Pikus 2000]; T201K (decrease in activity) [Pikus 2000]; T201S (mutant retains catalytic activity and exhibits 80-90% coupling efficiency compared to 94% for wild-type, with p-cresol representing 90-95% of the total product distribution) [Pikus 2000]; T201A (parameters similar to wild-type) [Moe 2004]; T201L (parameters similar to wild-type) [Moe 2004]; T201S (parameters similar to wild-type) [Moe 2004]; construction of variants with either four (DELTAN4-) seven (DELTAN7-), or 10 (DELTAN10-) residues removed from the N-terminal. Removal leads to statistically insignificant changes in kcat, KM, kcat/KM, and KI relative to the native protein. There is no significant change in the regiospecificity of toluene oxidation with any of the T4moD variants [Lountos 2005]; T201A (mutation has no impact on steady-state catalysis or coupling. Mutant T201A gives stoichometric release of H2O2 during reaction in the absence of substrate and has a faster first-order rate constant for product formation than wild-type) [Elsen 2009]
Variants in Pseudomonas mendocina: T201G (mutation has no impact on steady-state catalysis or coupling) [Elsen 2009]; T201S (mutation has no impact on steady-state catalysis or coupling) [Elsen 2009]; I100A (mutant hydroxylates o-tyrosol, m-tyrosol and p-tyrosol to form hydroxytyrosol) [Brouk 2009]; I100D (mutant hydroxylates m-tyrosol to form hydroxytyrosol) [Brouk 2009]; I100G (mutant hydroxylates o-tyrosol, m-tyrosol and p-tyrosol to form hydroxytyrosol) [Brouk 2009]; I100S (mutant hydroxylates o-tyrosol, m-tyrosol and p-tyrosol to form hydroxytyrosol) [Brouk 2009]; I100V (mutant hydroxylates m-tyrosol to form hydroxytyrosol) [Brouk 2009]; S395C (mutation in subunit TmoA, shows a 15fold increase in 2-phenylethanol hydroxylation rate) [Brouk 2009]; G103A/A107S (mutation in subunit TmoA, produces 3-methylcatechol (98%) from o-cresol twofold faster and produces 3-methoxycatechol (82%) from 1mM o-methoxyphenol seven times faster than the wild-type) [Tao 2004]; G103S (mutation in subunit TmoA, produces 40fold more methoxyhydroquinone from o-methoxyphenol than the wild-type) [Tao 2004]; G103S/A107T (mutation in subunit TmoA, produces methylhydroquinone (92%) from o-cresol fourfold faster than wild-type) [Tao 2004]; I100L (mutation in subunit TmoA, produces 3-methoxycatechol from o-methoxyphenol four times faster than wild-type) [Tao 2004]; D285A (mutation in subunit TmoA, 2.7fold increase in activity with 2-phenylethanol) [Brouk 2010b]; D285C (mutation in subunit TmoA, 4fold increase in activity with 2-phenylethanol) [Brouk 2010b]; D285I (mutation in subunit TmoA, 6.6fold increase in activity with 2-phenylethanol) [Brouk 2010b]; D285L (mutation in subunit TmoA, 5.4fold increase in activity with 2-phenylethanol) [Brouk 2010b]; D285P (mutation in subunit TmoA, 3.3fold increase in activity with 2-phenylethanol) [Brouk 2010b]; D285Q (mutation in subunit TmoA, 10.5fold increase in activity with 2-phenylethanol) [Brouk 2010b]; D285S (mutation in subunit TmoA, 70% of wild-type activity) [Brouk 2010b]; D285Y mutation in subunit TmoA, (3fold increase in activity with 2-phenylethanol) [Brouk 2010b]; I100A (mutation in subunit TmoA, 35fold increase in activity with 2-phenylethanol) [Brouk 2010b]; I100A/D285I (mutation in subunit TmoA, 52fold increase in activity with 2-phenylethanol) [Brouk 2010b]; I100A/D285Q (mutation in subunit TmoA, 85fold increase in activity with 2-phenylethanol) [Brouk 2010b]; I100G (mutation in subunit TmoA, 11fold increase in activity with methyl p-tolyl sulfide) [Brouk 2010b]
Variants in Pseudomonas mendocina: I100G/D285I (mutation in subunit TmoA, 14.1fold increase in activity with methyl p-tolyl sulfide) [Brouk 2010b]; I100L (mutation in subunit TmoA, 0.9fold decrease in activity with styrene) [Brouk 2010b]; I100L/D285S (mutation in subunit TmoA, 1.4fold increase in activity with styrene) [Brouk 2010b]
Subunits in Pseudomonas mendocina: x * 11600, component T4MOD, calculated, x * 9600, component T4moB, calculated, and x * 55000, T4moh component T4moA, * 35000, T4moH component T4moE, SDS-PAGE [Pikus 1996]; x * 37000, SDS-PAGE of electron transfer subunit TmoF [Yen 1992]
Molecular weight in Pseudomonas mendocina: 9600 Da [Pikus 1996]; 11600 Da [Pikus 1996]; 35000 Da [Pikus 1996]; 55000 Da [Pikus 1996]; 220000 Da (diiron hydrolase T4moH, gel filtration) [Pikus 1996]; 37000 Da [Yen 1992]
Crystal structure in Pseudomonas mendocina: homology modeling. Residue I100 aids in steering the substrate into the active site at the end of the long entrance channel [Feingersch 2008]; solution structure of the T4moD effector protein. The secondary structure of T4moD consists of three alpha-helices and seven beta-strands arranged in an N-terminal betaalphabetabeta and a C-terminal betaalphaalphabetabetabeta domain topology. The region around Asn34 may be involved in structural aspects contributing to functional specificity [Hemmi 2001]; crystal structures for native T4moD and variants with either four (DELTAN4-), or 10 (DELTAN10-) residues removed from the N-terminal at 2.1-, 1.7-, and 1.9 A resolution, respectively. Alterations of the N-terminal have little influence on the folded core of the protein [Lountos 2005]; fluorescence anisotropy study of the protein-protein interactions. Binding interactions are detected between T4moD and the hydroxylase component T4moH and between T4moD and the Rieske [2Fe-2S] ferredoxin component T4moC. No binding interactions are detected between T4moD and the NADH oxidoreductase component T4moF, but T4moF is able to disrupt binding between T4moC and T4moD [Moe 2006]; comparison of X-ray crystal structures of resting and reduced mutant T201A in complex with effector T4moD with structures of wild-type reveals changes in the positions of several key active site residues [Elsen 2009]; structures of toluene 4-monooxygenase hydroxylase in complex with reaction products and effector protein. Active site residue F176 traps the aromatic ring of products against a surface of the active site cavity formed by G103, E104 and A107, while F196 positions the aromatic ring against this surface via a pi-stacking interaction. Effector protein binding produces significant shifts in the positions of residues along the outer portion of the active site (T201, N202, and Q228) and in some iron ligands (E231 and E197), but minor shifts ae produced in F176, F196, and other interior residues of the active site [Bailey 2012]; structure of toluene 4-monooxygenase ferredoxin oxidoreductase subunit Tmo4F, to 1.6 A resolution. Structure includes ferredoxin, flavin, and NADH binding domains. Close contacts between the C8 methyl group of FAD and [2Fe-2S] ligand Cys36-O represent a pathway for electron transfer between the redox cofactors. Subunit T4moF [2Fe-2S] ligand Cys41 and T4moC [2Fe-2S] ligand His67, along with other electrostatic interactions between the protein partners, form the functional electron transfer interface [Acheson 2015]
Crystal structure in Pseudomonas mendocina: high-resolution structures of toluene 4-monooxygenase hydroxylase complexed with its electron transfer protein ferredoxin and comparison with the hydroxylase-effector structure. Ferredoxin or effector protein binding produce different arrangements of conserved residues [Acheson 2014]
Cloning in Pseudomonas mendocina: expression in Escherichia coli [Nolan 2007]; expresion in Escherichia coi or Pseudomonas putida [Yen 1992]
Purification in Pseudomonas mendocina: partial purification from toluene-grown cells [Whited 1991]
Application in Pseudomonas mendocina: synthesis (improved synthesis of hydroxytyrosol in whole-cell biotransformation. An overall concentration of 133 mg/l hydroxytyrosol, corresponding to a volumetric productivity of 54 mg/l/h and a yield of 48% is achieved by a batch mode using 2 mM substrate. The use of beads conjugated with phenylboronic acid residues for adsorbing the product from the biotransformation bulk leads to 2fold purification resulting in 84% purity with 70% recovery yield) [Brouk 2010a]; synthesis (conversion of benzene to phenol and naphthalene to 2-naphthol in a two-phase system using whole cells expressing wild-type toluene 4-monooxygenase and the alpha subunit variant TmoA I100A. With mutant I100A, the solubility of naphthalene is enhanced and the toxicity of the naphthols is prevented by the use of a water/dioctyl phthalate (80:20, vol%) system More than 99%2-naphthol is extracted to the dioctyl phthalate phase, dihydroxynaphthalene formation is prevented, 92% 2-naphthol is formed, and 12% naphthalene is converted. Using 50 vol% dioctyl phthalate, and wild-type T4MO, a 51% conversion of benzene is obtained and phenol is produced at a purity of 97%) [Tao 2005]; synthesis (transformation of 1 mM fluorobenzene by whole cells gives a 52% yield of 4-fluorocatechol as a single product. The yield is improved 1.6fold by adding 10 mM ascorbic acid to the biotransformations) [Nolan 2007]; synthesis (synthesis of hydroxytyrosol, a phenol present in olives, via double hydroxylation of 2-phenylethanol employing toluene monooxygenases as biocatalysts. Mutant TmoA S395C shows a 15fold increase in 2-phenylethanol hydroxylation rate) [Brouk 2009]; synthesis (by manipulation of vectors and gene inserts to eliminate adventitious catalytic turnover of NADH, up to 60fold increase in the volumetric yield of T4moH activity can be obtained from recombinant fermentations in Escherichia coli BL21(DE3)) [Studts 2000]
Names used in Pseudomonas mendocina: TmoA [Feingersch 2008, Tao 2005, Brouk 2009, Acheson 2014]; toluene-4-monooxygenase system protein A [Tao 2005]; TmoC [Xia 1999]; T4MOH [Moe 2004]; T4moD [Lountos 2005]; T4moF [Acheson 2015]; TmoF [Yen 1992]
KM (mM) in Pseudomonas mendocina: 0.011 methyl 4-tolyl sulfide whole-cell assay, 25°C, pH not specified in the publication [Feingersch 2008]; 0.115 methyl phenyl sulfide whole-cell assay, 25°C, pH not specified in the publication [Feingersch 2008]
Specific activity (µmol/min/mg) in Pseudomonas mendocina: 0.5 substrate methyl 4-tolyl sulfide, whole-cell assay, 25°C, pH not specified in the publication [Feingersch 2008]; 1.6 substrate methyl phenyl sulfide, whole-cell assay, 25°C, pH not specified in the publication [Feingersch 2008]

References:
[Schwartz 2008] Schwartz, J.K.; Wei, P.P.; Mitchell, K.H.; Fox, B.G.; Solomon, E.I. Geometric and electronic structure studies of the binuclear nonheme ferrous active site of toluene-4-monooxygenase: parallels with methane monooxygenase and insight into the role of the effector proteins in O2 activation (2008), J. Am. Chem. Soc., 130, 7098-7109.
[Feingersch 2008] Feingersch, R.; Shainsky, J.; Wood, T.K.; Fishman, A. Protein engineering of toluene monooxygenases for synthesis of chiral sulfoxides (2008), Appl. Environ. Microbiol., 74, 1555-1566.
[Brouk 2010a] Brouk, M.; Nov, Y.; Fishman, A. Improving biocatalyst performance by integrating statistical methods into protein engineering (2010), Appl. Environ. Microbiol., 76, 6397-6403.
[Tao 2005] Tao, Y.; Bentley, W.E.; Wood, T.K. Phenol and 2-naphthol production by toluene 4-monooxygenases using an aqueous/dioctyl phthalate system (2005), Appl. Microbiol. Biotechnol., 68, 614-621.
[Pikus 1996] Pikus, J.D.; Studts, J.M.; Achim, C.; Kauffmann, K.E.; Muenck, E.; Steffan, R.J.; McClay, K.; Fox, B.G. Recombinant toluene-4-monooxygenase: catalytic and Moessbauer studies of the purified diiron and rieske components of a four-protein complex (1996), Biochemistry, 35, 9106-9119.
[Pikus 1997] Pikus, J.D.; Studts, J.M.; McClay, K.; Steffan, R.J.; Fox, B.G. Changes in the regiospecificity of aromatic hydroxylation produced by active site engineering in the diiron enzyme toluene 4-monooxygenase (1997), Biochemistry, 36, 9283-9289.
[Xia 1999] Xia, B.; Pikus, J.D.; Xia, W.; McClay, K.; Steffan, R.J.; Chae, Y.K.; Westler, W.M.; Markley, J.L.; Fox, B.G. Detection and classification of hyperfine-shifted 1H, 2H, and 15N resonances of the Rieske ferredoxin component of toluene 4-monooxygenase (1999), Biochemistry, 38, 727-739.
[Pikus 2000] Pikus, J.D.; Mitchell, K.H.; Studts, J.M.; McClay, K.; Steffan, R.J.; Fox, B.G. Threonine 201 in the diiron enzyme toluene 4-monooxygenase is not required for catalysis (2000), Biochemistry, 39, 791-799.
[Hemmi 2001] Hemmi, H.; Studts, J.M.; Chae, Y.K.; Song, J.; Markley, J.L.; Fox, B.G. Solution structure of the toluene 4-monooxygenase effector protein (T4moD) (2001), Biochemistry, 40, 3512-3524.
[Moe 2004] Moe, L.A.; Hu, Z.; Deng, D.; Austin, R.N.; Groves, J.T.; Fox, B.G. Remarkable aliphatic hydroxylation by the diiron enzyme toluene 4-monooxygenase in reactions with radical or cation diagnostic probes norcarane, 1,1-dimethylcyclopropane, and 1,1-diethylcyclopropane (2004), Biochemistry, 43, 15688-15701.
[Lountos 2005] Lountos, G.T.; Mitchell, K.H.; Studts, J.M.; Fox, B.G.; Orville, A.M. Crystal structures and functional studies of T4moD, the toluene 4-monooxygenase catalytic effector protein (2005), Biochemistry, 44, 7131-7142.
[Moe 2006] Moe, L.A.; McMartin, L.A.; Fox, B.G. Component interactions and implications for complex formation in the multicomponent toluene 4-monooxygenase (2006), Biochemistry, 45, 5478-5485.
[Elsen 2009] Elsen, N.L.; Bailey, L.J.; Hauser, A.D.; Fox, B.G. Role for threonine 201 in the catalytic cycle of the soluble diiron hydroxylase toluene 4-monooxygenase (2009), Biochemistry, 48, 3838-3846.
[Bailey 2012] Bailey, L.J.; Acheson, J.F.; McCoy, J.G.; Elsen, N.L.; Phillips, G.N.; Fox, B.G. Crystallographic analysis of active site contributions to regiospecificity in the diiron enzyme toluene 4-monooxygenase (2012), Biochemistry, 51, 1101-1113.
[Acheson 2015] Acheson, J.F.; Moseson, H.; Fox, B.G. Structure of T4moF, the toluene 4-monooxygenase ferredoxin oxidoreductase (2015), Biochemistry, 54, 5980-5988.
[Nolan 2007] Nolan, L.C.; OConnor, K.E. Use of Pseudomonas mendocina, or recombinant Escherichia coli cells expressing toluene-4-monooxygenase, and a cell-free tyrosinase for the synthesis of 4-fluorocatechol from fluorobenzene (2007), Biotechnol. Lett., 29, 1045-1050.
[Brouk 2009] Brouk, M.; Fishman, A. Protein engineering of toluene monooxygenases for synthesis of hydroxytyrosol (2009), Food Chem., 116, 114-121.
[Whited 1991] Whited, G.M.; Gibson, D.T. Toluene-4-monooxygenase, a three-component enzyme system that catalyzes the oxidation of toluene to p-cresol in Pseudomonas mendocina KR1 (1991), J. Bacteriol., 173, 3010-3016.
[Yen 1991] Yen, K.M.; Karl, M.R.; Blatt, L.M.; Simon, M.J.; Winter, R.B.; Fausset, P.R.; Lu, H.S.; Harcourt, A.A.; Chen, K.K. Cloning and characterization of a Pseudomonas mendocina KR1 gene cluster encoding toluene-4-monooxygenase (1991), J. Bacteriol., 173, 5315-5327.
[Yen 1992] Yen, K.M.; Karl, M.R. Identification of a new gene, tmoF, in the Pseudomonas mendocina KR1 gene cluster encoding toluene-4-monooxygenase (1992), J. Bacteriol., 174, 7253-7261.
[Tao 2004] Tao, Y.; Fishman, A.; Bentley, W.E.; Wood, T.K. Altering toluene 4-monooxygenase by active-site engineering for the synthesis of 3-methoxycatechol, methoxyhydroquinone, and methylhydroquinone (2004), J. Bacteriol., 186, 4705-4713.
[Brouk 2010b] Brouk, M.; Derry, N.; Shainsky, J.; Zelas, Z.; Boyko, Y.; Dabush, K.; Fishman, A. The influence of key residues in the tunnel entrance and the active site on activity and selectivity of toluene-4-monooxygenase (2010), J. Mol. Catal. B, 66, 72-80.
[Acheson 2014] Acheson, J.; Bailey, L.; Elsen, N.; Fox, B. Structural basis for biomolecular recognition in overlapping binding sites in a diiron enzyme system (2014), Nat. Commun., 5, 5009.
[Studts 2000] Studts, J.M.; Mitchell, K.H.; Pikus, J.D.; McClay, K.; Steffan, R.J.; Fox, B.G. Optimized expression and purification of toluene 4-monooxygenase hydroxylase (2000), Protein Expr. Purif., 20, 58-65.